MNXR135249: Vitamin K:oxidized-dithiothreitol oxidoreductase

Reaction: (4R,5R)-1,2-dithiane-4,5-diol + Vitamin K + H2O = 2,3-epoxyphylloquinone + L-1,4-dithiothreitol
Not balanced or not checked.
Compounds:
- (4R,5R)-1,2-dithiane-4,5-diol (MNXM1105777; chebi:42147), C4H8O2S2, charge 0, SMILES O[C@H]1CSSC[C@@H]1O
- Vitamin K (MNXM4872; keggC:C01628), C11H7O2*, charge 0, SMILES [*]C1=C(C)C(=O)C2=C(C=CC=C2)C1=O
- H2O (WATER; mnx:WATER), H2O, charge 0, SMILES [H]O[H]
- 2,3-epoxyphylloquinone (MNXM1370934; chebi:15759), C31H46O3, charge 0, SMILES C/C(=C\CC12OC1(C)C(=O)C1=C(C=CC=C1)C2=O)CCC[C@H](C)CCC[C@H](C)CCCC(C)C
- L-1,4-dithiothreitol (MNXM735884; chebi:42106), C4H10O2S2, charge 0, SMILES O[C@@H](CS)[C@@H](O)CS
EC numbers: 1.1.4.1 (Transferred entry: 1.17.4.4)

The same reaction in each source database:
- ModelSEED rxn06431 (Vitamin K:oxidized-dithiothreitol oxidoreductase; R03645): H2O + Oxidized dithiothreitol + Vitamin K = Dithiothreitol + Vitamin K1 oxide
